Reaction: ATP + Coenzyme A + IC-asc-C9 <-> Diphosphate + AMP + IC-asc-C9-CoA (SABIO-RK)

Caenorhabditis elegans: Acid--thiol ligases (EC 6.2.1), acs-7 (Q17577). Source: Biosynthetic tailoring of existing ascaroside pheromones alters their biological function in C. elegans (PMID 29863473).
  - IC-asc-C9 + ATP + Coenzyme A => Diphosphate + IC-asc-C9-CoA + AMP; recombinant; 22 °C; concentration(Coenzyme A) 0.001 M, kcat/Km(IC-asc-C9) 3.63e+04 ± 9200 M^-1 s^-1, Km(IC-asc-C9) 1.45e-05 ± 3e-06 M, concentration(ATP) 0.0075 M, concentration(unknown compound) 0.04 mg/ml, kcat 0.53 ± 0.08 s^-1, concentration(IC-asc-C9) 5e-06 to 0.00025 M